Kinetic measurements of one enzymatic reaction
Bos taurus: glycerophosphocholine cholinephosphodiesterase (EC 3.1.4.38), ENPP6 (F1N5C8). Source: Bovine brain myelin glycerophosphocholine choline phosphodiesterase is an alkaline lysosphingomyelinase of the eNPP-family, regulated by lysosomal sorting (PMID 23161088).
  - forward direction; tissue brain; pH 8, 37 °C; kcat 2 s^-1, kcat/Km(1-Acyl-sn-glycero-3-phosphocholine) 1000 M^-1 s^-1, Km(1-Acyl-sn-glycero-3-phosphocholine) 0.002 M

Reaction: H2O + 1-Acyl-sn-glycero-3-phosphocholine <-> Choline phosphate + Acylglycerol (SABIO-RK)